MetaCyc pathway: base-degraded thiamine salvage

2 reactions in ModelSEED biochemistry, ordered through shared intermediates.

1. rxn23044 | formylaminopyrimidine deformylase | H2O + N-Formyl-4-amino-5-aminomethyl-2-methylpyrimidine => Formate + 4-Amino-5-aminomethyl-2-methylpyrimidine | EC 3.5.1.-
2. rxn16839 | 4-amino-5-aminomethyl-2-methylpyrimidine aminohydrolase | H2O + 4-Amino-5-aminomethyl-2-methylpyrimidine <=> NH3 + Toxopyrimidine | EC 3.5.99.2; dG'0 2.1 +/- 0.5 kcal/mol (eQuilibrator)

Classes: Thiamine Salvage; Thiamine Biosynthesis; Vitamin Biosynthesis; Cofactor, Prosthetic Group, Electron Carrier, and Vitamin Biosynthesis